Reaction: 2 H(+) (MNXM1) + 2-phenylacetate (MNXM737265) + NADPH (MNXM738702) = 2-phenylacetaldehyde (MNXM473) + NADP(+) (MNXM5) + H2O (WATER)
Mass and charge balanced.

The same reaction in each source database:
- BiGG: 2 H+ + Nicotinamide adenine dinucleotide phosphate - reduced + Phenylacetic acid = H2O H2O + Nicotinamide adenine dinucleotide phosphate + Phenylacetaldehyde
- KEGG: Phenylacetaldehyde + NADP+ + H2O <=> Phenylacetic acid + NADPH + H+
- SABIO-RK: H2O + NADP+ + Phenylacetaldehyde = H+ + NADPH + Phenylacetic acid
- ModelSEED: H2O + NADP + alpha-Tolualdehyde = NADPH + 2 H+ + Phenylacetic acid
- VMH: Water + Nicotinamide adenine dinucleotide phosphate + phenylacetaldehyde => 2 h + Nicotinamide adenine dinucleotide phosphate - reduced + phenylacetate

Names: Aldehyde dehydrogenase (phenylacetaldehyde, NADP); Aldehyde:NADP+ oxidoreductase Phenylalanine metabolism; aldehyde:NADP+ oxidoreductase; Aldehyde:NADP+ oxidoreductase; aminobutyraldehyde dehydrogenase; aldehyde dehydrogenase [NAD(P)(+)]
EC numbers: 1.2.1.19 (aminobutyraldehyde dehydrogenase); 1.2.1.5 (aldehyde dehydrogenase [NAD(P)(+)])
Source identifiers: BiGG ALDD19x_P, BiGG r0548, KEGG R02537, SABIO-RK 2457, ModelSEED rxn39344, VMH r0547, VMH r0548
MetaNetX MNXR152944
